Source: MetaCyc pathway diagram

Processes:
1. O2 + propane-1,3-diamine + H2O => 3-aminopropanal + ammonium + hydrogen peroxide
   catalysed by: DAO (inhibited by phenylhydrazine, 2,2'-dipyridyl, N-ethylmaleimide, o-phenanthroline, p-chloromercuriphenylsulfonate, diethyldithiocarbamate)
2. NAD(P)+ + 3-aminopropanal + H2O => NAD(P)H + 2 H+ + β-alanine
   catalysed by: 3-APAD (inhibited by p-chloromercuribenzoate, N-ethylmaleimide); aminopropionaldehyde dehydrogenase (inhibited by p-chloromercuribenzoate); aldehyde dehydrogenase

The pathway described above is: β-alanine biosynthesis I

Identifier: PWY-3981
